Type: synthetic organic, approved drug

Targets:
1. Sodium/glucose cotransporter 1 [SLC5A1] (inhibitor, inhibition, non-selective; pIC50 5.1; human; PMID 21985634)
2. Sodium/glucose cotransporter 2 [SLC5A2] (inhibitor, inhibition, non-selective; pIC50 8.5; human; PMID 21985634)

Ligand: empagliflozin